Pathway figure: Hormone and nutrient signaling pathways modulating leptin translation
Paper: Integration of hormonal and nutrient signals that regulate leptin synthesis and secretion. Mi-Jeong Lee, et al. Am J Physiol Endocrinol Metab. 2009 Jun;296(6):E1230-E1238. PMC2692400, F1
Possible Homo sapiens genes, matched automatically to the figure's text: IRS1, TSC1, TG, RHEB, ELF3

Caption: Hormone and nutrient signaling pathways modulating leptin translation. After a meal, insulin and other nutrients stimulate leptin production by increasing leptin mRNA translation. Insulin stimulates leptin biosynthesis through a small stimulation of general protein synthesis and by specifically increasing relative rates of leptin biosynthesis. The insulin effects on leptin mRNA translation are signaled through the PI 3-kinase-mammalian target of rapamycin (mTOR) pathway. The mTOR signaling network consists of two major branches, each mediated by specific mTOR complexes (mTORC1 or mTORC2, not shown). Rapamycin-sensitive mTORC1 controls protein synthesis via phosphorylation of 4E-binding protein 1 (4E-BP1) [releasing eukaryotic initiation factor 4E (eIF-4E) and activating translation] and S6K. Amino acids, especially leucine, also increase leptin translation through mTORC1 (). The ATP required for translation is provided by the increased supply of glucose and other metabolizable substrates. During fasting, insulin and metabolite levels decrease while sympathetic system is activated. Catecholamines activate β-adrenergic receptors (AR) signaling to decrease relative rates of leptin translation, mainly via cAMP-dependent mechanisms that decrease mTORC1 activity (P. Brauner, M.-J. Lee, S. Fried, unpublished observations). β-AR agonists also stimulate triglyceride (TG) breakdown, which may increase use of ATP for formation of fatty acyl (FA) CoA, leading to increased AMP and the activation of AMP-activated protein kinase (AMPK) (, ). AMPK activation is known to inhibit the mTOR pathway, decreasing general protein synthesis and possibly also relative rates of leptin mRNA translation. Thus interplay between AMPK and mTOR pathways may link low cellular energy availability during fasting to alterations in leptin synthesis. Finally, hormones and nutrients may influence the expression or binding of RNA binding proteins (RBPs) to the 5′- and 3′-untranslated regions (UTRs) of leptin mRNA level and may regulate translational efficiency and mRNA stability. IR, insulin receptor; IRS-1, insulin receptor substrate-1; PI3K, phosphoinositide 3-kinase; TSC, tuberous sclerosis complex; FFA, free fatty acid; PABP, poly(A)-binding protein.
